Pathway figure: Probable protective mechanism of UDCA against As(III)-mediated cytotoxicity in vivo and vitro
Paper: Ursodeoxycholic Acid Protects Against Arsenic Induced Hepatotoxicity by the Nrf2 Signaling Pathway. Chao Li, et al. Front Pharmacol. 2020;11:594496. PMC7596389, F10
Text mining of the figure suggests these Homo sapiens genes: CAT, NQO1, BAX
